MNXR168328: reaction in the MetaNetX namespace

Reaction: cholesteryl (9Z,12Z)-octadecadienoate [side 1] = cholesteryl (9Z,12Z)-octadecadienoate [side 2]
Mass and charge balanced. Transport between compartments.
Compounds:
- cholesteryl (9Z,12Z)-octadecadienoate (MNXM730826; chebi:41509), C45H76O2, charge 0, SMILES CCCCC/C=C\C/C=C\CCCCCCCC(=O)O[C@H]1CC[C@@]2(C)C(=CC[C@H]3[C@@H]4CC[C@H]([C@H](C)CCCC(C)C)[C@@]4(C)CC[C@@H]32)C1

The same reaction in each source database:
- Rhea 43356: cholesteryl (9Z,12Z)-octadecadienoate(in) = cholesteryl (9Z,12Z)-octadecadienoate(out)
